Caption: Schematic representation of the degradation pathway of PLGA-based nanoparticles in cancer cell. Reproduced with permission from Figure 8 of ref. Elsevier Ltd, © (2014).
Paper: Nanotheranostics ˗ Application and Further Development of Nanomedicine Strategies for Advanced Theranostics. Madaswamy S. Muthu, et al. Theranostics. 2014;4(6):660-677. PMC3982135, F4
Pathway figure: The degradation pathway of PLGA-based nanoparticles in cancer cell
